# ADA
Organism: Homo sapiens
Identifier: P00813
Protein name: Adenosine deaminase

Regulation collected from pathway and interaction resources:
DPP4 (Dipeptidyl peptidase 4) inhibits ADA [DIP, HINT, HPRD, Wang; PMID 8568233, 11772392, 15695814]
E2F1 (Transcription factor E2F1) activates ADA [SPIKE; PMID 11888208, 19541929]
CREB1 (Cyclic AMP-responsive element-binding protein 1) activates ADA [SPIKE; PMID 20864035]
NFIA (Nuclear factor 1 A-type) acts on ADA [SPIKE; PMID 15677472]
Signalling regulators without a cited paper, each activates ADA: MYB, TP63, TP73 [Wang]
SP1 (Transcription factor Sp1) induces transcription of ADA [DoRothEA-A, ExTRI, PAZAR, RegNetwork, TFactS, TRED, TRRD, TRRUST, DoRothEA confidence A; PMID 12760745, 1881892, 8127716]
TP53 (Cellular tumor antigen p53) induces transcription of ADA [DoRothEA-A, ExTRI, GEREDB, HTRI, HTRIdb, PAZAR, DoRothEA confidence A; PMID 14647469, 16410722, 19861536]
ESR1 (Estrogen receptor) induces transcription of ADA [ExTRI, HOCOMOCO, HTRIdb, PAZAR, DoRothEA confidence C; PMID 11357058, 18414489]
TP63 (Tumor protein 63) induces transcription of ADA [ExTRI, HTRI, HTRIdb, DoRothEA confidence D; PMID 16410722, 19861536]
TP73 (Tumor protein p73) induces transcription of ADA [ExTRI, GEREDB, HTRI, HTRIdb, DoRothEA confidence D; PMID 14647469, 19861536]
CDX1 (Homeobox protein CDX-1) induces transcription of ADA [DoRothEA-A, NFIRegulomeDB, PAZAR, DoRothEA confidence A; PMID 15677472]
GATA4 (Transcription factor GATA-4) induces transcription of ADA [DoRothEA-A, NFIRegulomeDB, PAZAR, DoRothEA confidence A; PMID 15677472]
PDX1 (Pancreas/duodenum homeobox protein 1) induces transcription of ADA [DoRothEA-A, NFIRegulomeDB, PAZAR, DoRothEA confidence A; PMID 15677472]
TFAP2C (Transcription factor AP-2 gamma) induces transcription of ADA [ExTRI, NTNU.Curated, PAZAR, DoRothEA confidence D; PMID 11940672]
YY1 (Transcriptional repressor protein YY1) induces transcription of ADA [DoRothEA-A, NFIRegulomeDB, PAZAR, DoRothEA confidence A; PMID 15677472]
hsa-miR-140 targets the mRNA of ADA [miRTarBase; PMID 24530397]
125913 inhibits ADA [SIGNOR; PMID 2433905]
439693 inhibits ADA [CancerDrugsDB, SIGNOR; PMID 2433905]
Small molecules without a cited paper, each acts on ADA: 126941, 20279, 657237 [CancerDrugsDB]
Binding partners, no direction known: ADORA2A [HPRD, SPIKE; PMID 11125033, 16189514]; GRB2 [HPRD, SPIKE; PMID 9299436, 16189514]; NR3C1 [HPRD, SPIKE; PMID 9154805, 16189514]

Intercellular roles and location: extracellular, intracellular, plasma membrane, receptor
NetPath pathways: T Cell Receptor (TCR)